EC 3.2.1.17: lysozyme (BRENDA) (part 9 of 14)

Molecular weight:
- 10000 Da (gel filtration); Heliothis virescens [Lockey 1996]
- 11000-13000 Da (Archibald sedimentation equilibrium method); Bacteriophage sp. [Tsugita 1971]
- 12000 Da (x * 12000, SDS-PAGE); Saxidomus purpurata, Liolophura japonica, Omphalius pfeifferi, Monodonta labio [Miyauchi 2006, Miyauchi 2007]
- 12300 Da (x * 12300, about, sequence calculation); Haliotis discus discus [Bathige 2013]
- 13363 Da (1 * 14000, lysozymes A and B, SDS-PAGE, 1 * 13382, lysozyme A, sequence calculation 1 * 13376, lysozyme A, mass spectrometry, 1 * 13363, lysozyme B, mass spectrometry); Meretrix lusoria [Kuwano 2013]
- 13376 Da (1 * 14000, lysozymes A and B, SDS-PAGE, 1 * 13382, lysozyme A, sequence calculation 1 * 13376, lysozyme A, mass spectrometry, 1 * 13363, lysozyme B, mass spectrometry); Meretrix lusoria [Kuwano 2013]
- 13382 Da (1 * 14000, lysozymes A and B, SDS-PAGE, 1 * 13382, lysozyme A, sequence calculation 1 * 13376, lysozyme A, mass spectrometry, 1 * 13363, lysozyme B, mass spectrometry); Meretrix lusoria [Kuwano 2013]
- 13400 Da (x * 13400, SDS-PAGE); Ruditapes philippinarum [Kim 2012]
- 13800 Da (x * 13800, calculated); Musca domestica [Ren 2009]
- 14000 14850 4 isoforms, ion spray mass spectometry; Bos taurus [Moss 1997]
- 14000 Da; Gallus gallus [Subbaraman 2010]
- 14000 Da (1 * 14000, lysozymes A and B, SDS-PAGE, 1 * 13382, lysozyme A, sequence calculation 1 * 13376, lysozyme A, mass spectrometry, 1 * 13363, lysozyme B, mass spectrometry); Meretrix lusoria [Kuwano 2013]
- 14000 Da (MALDI-TOF mass spectrometry); Ornithodoros moubata [Kopacek 1999]
- 14000 Da (x * 14000, about, SDS-PAGE); Ginglymostoma cirratum [Hinds Vaughan 2013]
- 14000-16000 Da (sedimentation velocity, short-column sedimentation equilibrium, amino acid analysis); Homo sapiens [Parry 1969]
- 14120 Da (MADI-TOF); Gallus gallus [da Silva Freitas 2010]
- 14300 Da (gel filtration); Oryctolagus cuniculus [Carroll 1979]
- 14310 Da (FT-ICR mass spectroscopy); Gallus gallus [Van den Berg 1999]
- 14400 Da (gel filtration); Equus caballus [Jauregui-Adell 1972]
- 14400 Da (x * 14400, SDS-PAGE); Helicoverpa zea [Liu 2004]
- 14500 Da (x * 14500, SDS-PAGE); Canis lupus familiaris [Koshiba 1999]
- 14600 Da; Gallus gallus [Chakraborti 2010]
- 14660 Da (ESI mass spectroscopy); Equus caballus [Spencer 1999]
- 14672 Da (x * 14672, calculated); Homo sapiens [Xiong 2008]
- 14745 Da (x * 14745, calculated from sequence); Bufo gargarizans andrewsi [Zhao 2006]
- 14860 Da (x * 14860, calculated, mature protein); Anopheles gambiae [Paskewitz 2008]
- 15000 Da (12% SDS-PAGE); Penaeus merguiensis [Mai 2009]
- 15000 Da (amino acid analysis); Papio cynocephalus [Buss 1971]
- 15000 Da (gel filtration); Tequatrovirus T4, Bos taurus [Szewczyk 1983, Pahud 1982]
- 15000 Da (x * 15000, SDS-PAGE); Bufo gargarizans andrewsi, Bos taurus [Zhao 2006, Barros 2013]
- 15000-17000 Da (analytical ultracentrifugation); Homo sapiens [Balekjian 1969]
- 15100 Da (x * 15100, calculated); Rhodnius prolixus [Ursic-Bedoya 2008]
- 15400 Da (sedimentation and diffusion coefficient values, low speed sedimentation, Archibald's method, amino, acid composition); Nilssonia gangetica [Gayen 1977]
- 15600 Da (x * 15600, calculated and SDS-PAGE of recombinant protein); Helicoverpa armigera [Zhang 2009]
- 15700 Da (gel filtration); Schistocerca gregaria [Elmogy 2015]
- 15700 Da (x * 15700, recombinant His-tagged enzyme, SDS-PAGE); Scophthalmus maximus [Yu 2013]
- 15800 Da (x * 15800, SDS-PAGE); Bacillus sp. (in: Bacteria) [Ye 2008, Yan 2008]
- 15800 Da (x * 15800, calculated); Rhodnius prolixus [Ursic-Bedoya 2008]
- 15880 Da (x * 15880, calculated, mature protein); Anopheles gambiae [Paskewitz 2008]
- 16000 Da (1 * 16000, SDS-PAGE); Heliothis virescens [Lockey 1996]
- 16000 Da (x * 16320, calculated, x * 16000, SDS-PAGE); Penaeus monodon [Xing 2008]
- 16320 Da (x * 16320, calculated, x * 16000, SDS-PAGE); Penaeus monodon [Xing 2008]
- 16464 Da (x * 16464, matrix-assisted laser desorption ionization time-of-flight mass spectrometry); Bacillus sp. (in: Bacteria) [Ye 2008]
- 17460 Da (x * 17460, sequence calculation); Ruditapes philippinarum [Ding 2014]
- 17600 Da (sedimentation analysis, sequential analysis); Bacteriophage sp. [Tsugita 1971]
- 17861 x * 17861, MALDI-MS; Crassostrea virginica [Xue 2004]
- 17900 Da (sedimentation equilibrium data, sedimentation and diffusion coefficient); Lambdavirus lambda [Black 1969]
- 18400 x * 18400, SDS-PAGE; Crassostrea virginica [Xue 2004]
- 18500 Da (ultracentrifugation); Saccharopolyspora erythraea [Morita 1978]
- 18600 Da (amino acid composition); Bacteriophage sp. [Tsugita 1971]
- 18700 Da (1 * 18700); Tequatrovirus T4 [Wang 2011]
- 19000 Da (low speed sedimentation, Archibald's method); Bacteriophage sp. [Tsugita 1971]
- 200000 Da (gel filtration); Lederbergvirus P22 [Koteswara Rao 1971]
- 20010 Da (x * 20010, calculated from sequence); Azumapecten farreri [Zhao 2007]
- 20870 Da (the ORF encoded a protein of 185 amino acid residues with a calculated molecular mass of 20.87 kDa); Ruditapes philippinarum [Zhao 2010]
- 20884 Da (x * 20884, SELDI-TOF); Pseudomonas phage phiKMV [Lavigne 2004]
- 21000 Da (x * 21000, SDS-PAGE, x * 21200, about, sequence calculation); Physella acuta [Guo 2014]
- 21200 Da (x * 21000, SDS-PAGE, x * 21200, about, sequence calculation); Physella acuta [Guo 2014]
- 21300 Da (x * 21300, calculated from sequence); Larimichthys crocea [Zheng 2006]
- 21508 Da (x * 21508, sequence calculation); Homo sapiens [Huang 2011]
- 23200 Da (gel filtration); Ceratitis capitata [Fernandez-Sousa 1977]
- 24000 Da (CHIT24, gel filtration); Medicago sativa [Minic 1998]
- 24000 Da (gel filtration); Pseudomonas aeruginosa [Ochi 1978]
- 25000 Da (gel filtration); Brassica sp. [Bernier 1971]
- 250000 Da (ultracentrifugation); Carica papaya [Howard 1967]
- 28000 Da (x * 28000, recombinant enzyme, SDS-PAGE); Ictalurus punctatus [Pridgeon 2013]
- 28800 Da (calculated molecular mass); Phikzvirus phiKZ [Fokine 2008]
- 29000 Da (ultracentrifugation); Ficus sp. [Glazer 1969]
- 30000 Da; Streptococcus pneumoniae [Niu 2010]
- 30000 Da (FII, gel filtration); Pseudomonas aeruginosa [Wang 1997]
- 32000 Da (FII, 1 * 32000, SDS-PAGE); Pseudomonas aeruginosa [Wang 1997]
- 33000 Da (x * 33000, SDS-PAGE, x * 33141, calculated); Thermus virus IN93 [Matsushita 2008]
- 33141 Da (x * 33000, SDS-PAGE, x * 33141, calculated); Thermus virus IN93 [Matsushita 2008]
- 36000 Da (CHIT36, gel filtration); Medicago sativa [Minic 1998]
- 38800 Da (x * 38800, SDS-PAGE); Clostridium phage phi3626 [Zimmer 2002]
- 41000 Da (1 * 41000, SDS-PAGE); Clostridium acetobutylicum [Croux 1992]
- 44000 Da (gel filtration); Clostridium acetobutylicum [Croux 1992]
- 55000 Da (x * 55000, SDS-PAGE); Streptococcus pneumoniae [Garcia 1999]
- 57100 Da (x * 57100, sequence calculation); Lactococcus lactis [Huard 2003]
- 60000 Da (FI, gel filtration); Pseudomonas aeruginosa [Wang 1997]

pH optimum:
- the acidic pH optimum for MdL2 and MdL1 activities upon methylumbelliferylchitotrioside is determined by the presence of N46, S106 and T107 in the environment of their catalytic residues, which favors pKas reduction. The acidic pH optimum upon bacterial walls is determined by a low concentration of positive charges on the MdL2 and MdL1 surfaces; Musca domestica [Cancado 2010]
- 3.5; Clostridium acetobutylicum [Croux 1992]
- 4; Saccharopolyspora erythraea [Morita 1978]
- 4 (assay at); Lactococcus lactis [Huard 2003]
- 4 (lytic activity); Haliotis discus discus [Bathige 2013]
- 4 (lytic activity towards Micrococcus lysodeikticus); Musca domestica [Cancado 2007]
- 4 (substrate: (GlcNAc)5); Rhea americana [Pooart 2005]
- 4.4; Bos taurus [Barros 2013]
- 4.5; Gallus gallus [Liburdi 2012]
- 4.5-5.5; Brassica sp. [Bernier 1971]
- 4.7 (substrate: N,N',N''-triacetylchitotrioside); Musca domestica [Cancado 2007]
- 5; Ruminantia, Bos taurus, Musca domestica [Dobson 1984, Pahud 1982, Ito 1995]
- 5 (assay at); Alopochen aegyptiaca, Aix sponsa [Kawamura 2012]
- 5 (assay at, substrate N-acetylglucosamine oligomers); Meretrix lusoria [Kuwano 2013]
- 5 (substrate: lyophilized cell wall of Micrococcus luteus); Casuarius casuarius [Pooart 2005]
- 5-5.5; Gallus gallus [Yaghoubi 2007]
- 5-6; Homo sapiens [Wu 2015]
- 5-7 (assay at); Gallus gallus [Krupyanskii 2011]
- 5-8; Bos taurus, Ovis aries, Cervidae [Dobson 1984]
- 5.2; Saxidomus purpurata, Omphalius pfeifferi, Monodonta labio [Miyauchi 2006, Miyauchi 2007]
- 5.2 (assay at); Gallus gallus, Hirudo medicinalis, Hirudo verbana, Hirudo orientalis [Calderon 2011, Baskova 2012]
- 5.2 (at ionic strength 0.1); Salmo salar [Kyomuhendo 2007]
- 5.2-6 (assay at); Salmo salar [Myrnes 2013]
- 5.5; Oncorhynchus mykiss, Gallus gallus, Cristaria plicata [Grinde 1988, Kato 1992, Dai 2015]
- 5.5 (assay at); Bos taurus, Ovis aries [Ito 1993]
- 5.5 (lytic activity against Micrococcus lysodeikticus); Ruditapes philippinarum [Ding 2014]
- 5.5 (substrate: lyophilized cell wall of Micrococcus luteus); Anser sp. [Pooart 2005]
- 5.5-6; Tequatrovirus T4 [Szewczyk 1981]
- 5.5-6.5; Ruditapes philippinarum [Kim 2012]
- 5.9 (wild-type enzyme, lytic activity against Micrococcus lysodeikticus); Homo sapiens [Li 2007]
- 6; Triticum aestivum, Tequatrovirus T4, Streptococcus pneumoniae, Ornithodoros moubata, Pseudomonas phage phiKMV, Bufo gargarizans andrewsi, Penaeus monodon, Scophthalmus maximus, Gallus gallus [Audy 1988, Szewczyk 1983, Garcia 1999, Kopacek 1999, Lavigne 2004, Zhao 2006, Xing 2008, Yu 2013, Tegl 2016]
- 6 (assay at); Ictalurus punctatus [Pridgeon 2013]
- 6 (dual pH-optimum at pH 6.0 and 8.0, ionic strength 0.1); Chelonia mydas [Thammasirirak 2006]
- 6 (immobilized enzyme); Gallus gallus [Lian 2012]
- 6 (ionic strength 0.1); Amyda cartilaginea [Thammasirirak 2006]
- 6 (isoenzyme SSTL A, ionic strength 0.1); Pelodiscus sinensis [Thammasirirak 2006]
- 6 (isoenzyme SSTL B, ionic strength 0.1); Pelodiscus sinensis [Thammasirirak 2006]
- 6 (lysis of Micrococcus lysodeikticus cells); Gallus gallus [Xu 2004]
- 6 (native enzyme and mutant enzyme _K1insN); Homo sapiens [Tsuchiya 2007]
- 6 (recombinant enzyme); Homo sapiens [Huang 2011]
- 6 (substrate: lyophilized cell wall of Micrococcus luteus); Struthio camelus, Rhea americana [Pooart 2005]
- 6-7; Bacteriophage sp. [Tsugita 1971]
- 6-7 (the optimal pH of rHLZ varies with salt concentration of the buffer, recombinant enzyme); Homo sapiens [Yang 2011]
- 6-9.4; Staphylococcus aureus [Hawiger 1968]
- 6.2; Schistocerca gregaria [Elmogy 2015]
- 6.2 (assay at); Gallus gallus [Moghadam 2011, Moghadam 2012]
- 6.3 (assay at); Gallus gallus [Dang 2013]
- 6.4; Pseudomonas aeruginosa, Homo sapiens, Liolophura japonica [Ochi 1978, Parry 1969, Miyauchi 2007]
- 6.5; Oryctolagus cuniculus, Ceratitis capitata, Bacillus sp. (in: Bacteria), Lactobacillus phage phigaY [Carroll 1979, Fernandez-Sousa 1977, Ye 2008, Sugahara 2007]
- 6.5 (lytic activity towards Micrococcus lysodleikticus); Bacillus sp. (in: Bacteria) [Yan 2008]
- 6.5 (optimum pH for isopeptidase activity); Apostichopus japonicus [Li 2018]
- 6.5 (substrate lyophilized cell wall of Micrococcus luteus, isozyme lysozyme A); Meretrix lusoria [Kuwano 2013]
- 6.5 (two-active site lysozyme, lytic activity against Micrococcus lysodeikticus); Homo sapiens [Li 2007]
- 6.6 (the optimal assay conditions determined for the recombinant His-tagged protein are in 0.1M potassium phosphate buffer, pH 6.6 containing 1 mM CuCl2 at 25°C); Xanthomonas phage Xo411 [Lee 2006]
- 6.8 (at ionic strength 0.03); Salmo salar [Kyomuhendo 2007]
- 7; Hirudo medicinalis [Kurdyumov 2015]
- 7 (FII); Pseudomonas aeruginosa [Wang 1997]
- 7 (assay at); Homo sapiens, Gallus gallus, Bacillus licheniformis [Gill 2011, Evran 2010, Derde 2014, Lamppa 2013, Zhang 2014]
- 7 (mutant _K1insK); Homo sapiens [Tsuchiya 2007]
- 7-8; Lederbergvirus P22 [Koteswara Rao 1971]
- 7.2; Bacteriophage sp. [Tsugita 1971]
- 7.4 (assay at); Ginglymostoma cirratum [Hinds Vaughan 2013]
- 7.5; Nilssonia gangetica [Gayen 1977]
- 7.5-8.5; Bacteriophage sp. [Tsugita 1971]
- 7.6; Tequatrovirus T4 [Szewczyk 1981]
- 8; Brassica oleracea [Manikandan 2015]
- 8 (FI); Pseudomonas aeruginosa [Wang 1997]
- 8 (dual pH-optimum at pH 6.0 and 8.0, ionic strength 0.1); Chelonia mydas [Thammasirirak 2006]

References:
[Audy 1988] Audy, P.; Trudel, J.; Asselin, A. Purification and characterization of a lysozyme from wheat germ (1988), Plant Sci., 58, 43-50.
[Grinde 1988] Grinde, B.; Jolles, J.; Jolles, P. Purification and characterization of two lysozymes from rainbow trout (Salmo gairdneri) (1988), Eur. J. Biochem., 173, 269-273.
[Dobson 1984] Dobson, D.E.; Prager, E.M.; Wilson, A.C. Stomach lysozymes of ruminants. I. Distribution and catalytic properties (1984), J. Biol. Chem., 259, 11607-11616.
[Lockey 1996] Lockey, T.D.; Ourth, D.D. Purification and characterization of lysozyme from hemolymph of Heliothis virescens larvae (1996), Biochem. Biophys. Res. Commun., 220, 502-508.
[Szewczyk 1983] Szewczyk, B.; Skorko, R. Purification and some properties of bacteriophage T4 particle-associated lysozyme (1983), Eur. J. Biochem., 133, 717-722.
[Pahud 1982] Pahud, J.J.; Widmer, F. Calf rennet lysozyme (1982), Biochem. J., 201, 661-664.
[Garcia 1999] Garcia, P.; Gonzalez, M.P.; Garcia, E.; Garcia, J.L.; Lopez, R. The molecular characterization of the first autolytic lysozyme of Streptococcus pneumonia reveals evolutionary mobile domains (1999), Mol. Microbiol., 33, 128-138.
[Szewczyk 1981] Szewczyk, B.; Skorko, R. Lysozyme activity of bacteriophage T4 ghosts (1981), Biochim. Biophys. Acta, 662, 131-137.
[Carroll 1979] Carroll, S.F.; Martinez, R.J. Purification and properties of rabbit alveolar macrophage lysozyme (1979), Infect. Immun., 24, 460-467.
[Ochi 1978] Ochi, N.; Azegami, M.; Ishi, S. Bacteriolytic enzyme induced from pyocinogenic Pseudomonas aeruginosa (1978), J. Biochem., 83, 727-736.
[Morita 1978] Morita, T.; Hara, S.; Matsushima, Y. Purification and characterization of lysozyme produced by Streptomyces erythraeus (1978), J. Biochem., 83, 893-903.
[Gayen 1977] Gayen, S.K.; Som, S.; Sinha, N.K.; Sen, A. Lysozymes in egg whites of toroises and turtle. Purification and properties of egg white lysozyme of Trionyx gangeticus cuvier (1977), Arch. Biochem. Biophys., 183, 432-442.
[Fernandez-Sousa 1977] Fernandez-Sousa, J.M.; Gavilanse, J.G.; Municio, A.M.; Perez-Arando, A.; Rodriguez, R. Lysozyme from the insect Ceratitis capitata eggs (1977), Eur. J. Biochem., 72, 25-33.
[Tsugita 1971] Tsugita, A. Phage lysozyme and other lytic enzymes (1971), The Enzymes, 3rd Ed. (Boyer, P. D. , ed. ), 5, 343-411.
[Jauregui-Adell 1972] Jauregui-Adell, J.; Cladel, G.; Ferraz-Pina, C.; Rech, J. Isolation and partial characterization of mare milk lysozyme (1972), Arch. Biochem. Biophys., 151, 353-355.
[Koteswara Rao 1971] Koteswara Rao, G.R.; Burma, D.P. Purification and properties of phage P22-induced lysozyme (1971), J. Biol. Chem., 246, 6474-6479.
[Buss 1971] Buss, D.H. Isolation and partial characterization of lysozyme from baboon milk (1971), Biochim. Biophys. Acta, 236, 587-592.
[Bernier 1971] Bernier, I.; van Leemputten, E.; Horisberger, M.; Bush, D.A.; Jolles, P. The turnip lysozyme (1971), FEBS Lett., 14, 100-104.
[Howard 1967] Howard, J.B.; Glazer, A.N. Studies of the physicochemical and enzymatic properties of papaya lysozyme (1967), J. Biol. Chem., 242, 5715-5723.
[Hawiger 1968] Hawiger, J. Purification and properties of lysozyme produced by Staphylococcus aureus (1968), J. Bacteriol., 95, 376-384.
[Balekjian 1969] Balekjian, A.Y.; Hoerman, K.C.; Berzinskas, V.J. Lysozyme of the human parotid gland secretion: its purification and physicochemical properties (1969), Biochem. Biophys. Res. Commun., 35, 887-894.
[Glazer 1969] Glazer, A.N.; Barel, A.O.; Howard, J.B.; Brown, D.M. Isolation and characterization of fig lysozyme (1969), J. Biol. Chem., 244, 3583-3589.
[Black 1969] Black, L.W.; Hogness, D.S. The lysozyme of bacteriophage lambda. I. Purification and molecular weight (1969), J. Biol. Chem., 244, 1968-1975.
[Parry 1969] Parry, R.M.; Chandan, R.C.; Shahani, K.M. Isolation and Characterization of human milk lysozyme (1969), Arch. Biochem. Biophys., 103, 59-65.
[Van den Berg 1999] Van den Berg, B.; Chung, E.W.; Robinson, C.V.; Dobson, C.M. Characterization of the dominant oxidative folding intermediate of hen lysozyme (1999), J. Mol. Biol., 290, 781-796.
[Ito 1993] Ito, Y.; Yamada, H.; Nakamura, M.; Yoshikawa, A.; Ueda, T.; Imoto, T. The primary structures and properties of non-stomach lysozymes of sheep and cow, and implication for functional divergence of lysozyme (1993), Eur. J. Biochem., 213, 649-658.
[Wang 1997] Wang, S.L.; Chang, W.T. Purification and characterization of two bifunctional chitinases/lysozymes extracellulary produced by Pseudomonas aeruginosa K-187 in a shrimp and crab shell powder medium (1997), Appl. Environ. Microbiol., 63, 380-386.
[Minic 1998] Minic, Z.; Brown, S.; De Kouchkovsky, Y.; Schultze, M.; Staehelin, C. Purification and characterization of a novel chitinase-lysozyme, of another chitinase, both hydrolysing Rhizobium meliloti Nod factors, and of a pathogenesis-related protein from Medicago sativa roots (1998), Biochem. J., 332, 329-335.
[Kopacek 1999] Kopacek, P.; Vogt, R.; Jindrak, L.; Weise, C.; Safarik, I. Purification and characterization of the lysozyme from the gut of the soft tick Ornithodoros moubata (1999), Insect Biochem. Mol. Biol., 29, 989-997.
[Koshiba 1999] Koshiba, T.; Hayashi, T.; Miwako, I.; Kumagai, I.; Ikura, T.; Kawano, K.; Nitta, K.; Kuwajima, K. Expression of a synthetic gene encoding canine milk lysozyme in Escherichia coli and characterization of the expressed protein (1999), Protein Eng., 12, 429-435.
[Croux 1992] Croux, C.; Canard, B.; Goma, G.; Sucaille, P. Purification and characterization of an extracellular muramidase of Clostridium acetobutylicum ATCC 824 that acts on non-N-acetylated peptidoglycan (1992), Appl. Environ. Microbiol., 58, 1075-1081.
[Ito 1995] Ito, Y.; Nakamura, M.; Hotani, T.; Imoto, T. Insect lysozyme from house fly (Musca domestica) larvae: Possible digestive function based on sequence and enzymatic properties (1995), J. Biochem., 118, 546-551.
[Moss 1997] Moss, J.M.; Van Damme, M.P.I.; Murphy, W.H.; Stanton, P.G.; Thomas, P.; Preston, B.N. Purification, characterization, and biosynthesis of bovine cartilage lysozyme isoforms (1997), Arch. Biochem. Biophys., 339, 172-182.
[Spencer 1999] Spencer, A.; Morozow-Roche, L.; Noppe, W.; MacKenzie, D.A.; Jeenes, D.J.; Joniau, M.; Dobson, C.M.; Archer, D.B. Expression, purification, and characterization of the recombinant calcium-binding equine lysozyme secreted by the filamentous fungus Aspergillus niger: Comparisons with the production of hen and human lysozymes (1999), Protein Expr. Purif., 16, 171-180.
[Kato 1992] Kato, A.; Tanimoto, S.; Muraki, Y.; Kobayashi, K.; Kumagai, I. Structural and functional properties of hen egg-white lysozyme deamidated by protein engineering (1992), Biosci. Biotechnol. Biochem., 56, 1424-1428.
[Zimmer 2002] Zimmer, M.; Vukov, N.; Scherer, S.; Loessner, M.J. The murein hydrolase of the bacteriophage phi3626 dual lysis system is active against all tested Clostridium perfringens strains (2002), Appl. Environ. Microbiol., 68, 5311-5317.
[Huard 2003] Huard, C.; Miranda, G.; Wessner, F.; Bolotin, A.; Hansen, J.; Foster, S.J.; Chapot-Chartier, M.P. Characterization of AcmB, an N-acetylglucosaminidase autolysin from Lactococcus lactis (2003), Microbiology, 149, 695-705.
[Xu 2004] Xu, X.; Kashima, O.; Saito, A.; Azakami, H.; Kato, A. Structural and functional properties of chicken lysozyme fused serine-rich heptapeptides at the C-terminus (2004), Biosci. Biotechnol. Biochem., 68, 1273-1278.
[Pooart 2005] Pooart, J.; Torikata, T.; Araki, T. Enzymatic properties of rhea lysozyme (2005), Biosci. Biotechnol. Biochem., 69, 103-112.
[Lavigne 2004] Lavigne, R.; Briers, Y.; Hertveldt, K.; Robben, J.; Volckaert, G. Identification and characterization of a highly thermostable bacteriophage lysozyme (2004), Cell. Mol. Life Sci., 61, 2753-2759.
[Xue 2004] Xue, Q.; Schey, K.L.; Volety, A.K.; Chu, F.E.; La Peyre, J.F. Purification and characterization of lysozyme from plasma of the eastern oyster (Crassostrea irginica) (2004), Comp. Biochem. Physiol. B, 139B, 11-25.
[Zhao 2006] Zhao, Y.; Jin, Y.; Lee, W.H.; Zhang, Y. Purification of a lysozyme from skin secretions of Bufo andrewsi (2006), Comp. Biochem. Physiol. C, 142, 46-52.
[Liu 2004] Liu, F.; Cui, L.; Cox-Foster, D.; Felton, G.W. Characterization of a salivary lysozyme in larval Helicoverpa zea (2004), J. Chem. Ecol., 30, 2439-2457.
[Ye 2008] Ye, J.; Wang, C.; Chen, X.; Guo, S.; Sun, M. Marine lysozyme from a marine bacterium that inhibits angiogenesis and tumor growth (2008), Appl. Microbiol. Biotechnol., 77, 1261-1267.
[Zheng 2006] Zheng, Q.; Gong, T.; Sun, X.; Zhang, Z.R. Synthesis, characterization and in vitro evaluation of triptolide-lysozyme conjugate for renal targeting delivery of triptolide (2006), Arch. Pharm. Res., 29, 1164-1170.
[Li 2007] Li, S.; Li, B.; Fei, Y.; Jiang, D.; Sheng, Y.; Sun, Y.; Zhang, J. Exon grafting yields a "two active-site" lysozyme (2007), Biochem. Biophys. Res. Commun., 358, 997-1001.
[Kyomuhendo 2007] Kyomuhendo, P.; Myrnes, B.; Nilsen, I.W. A cold-active salmon goose-type lysozyme with high heat tolerance (2007), Cell. Mol. Life Sci., 64, 2841-2847.
[Thammasirirak 2006] Thammasirirak, S.; Ponkham, P.; Preecharram, S.; Khanchanuan, R.; Phonyothee, P.; Daduang, S.; Srisomsap, C.; Araki, T.; Svasti, J. Purification, characterization and comparison of reptile lysozymes (2006), Comp. Biochem. Physiol. C, 143, 209-217.
[Miyauchi 2006] Miyauchi, K.; Matsumiya, M.; Mochizuki, A. Purification and characterization of lysozyme from purple washington clam Saxidomus purpuratus (2006), Fish. Sci., 72, 1300-1305.
[Miyauchi 2007] Miyauchi, K.; Tsubuku, N.; Matsumiya, M.; Mochizuki, A. Characterization of lysozymes from three shellfish (2007), Fish. Sci., 73, 1404-1406.
[Yan 2008] Yan, C.L.; Ding, B.X.; Lan, X.M.; Guo, S.B.; Xie, Y.Y.; Wang, C.B. The toxicity study on marine low-temperature lysozyme (2008), Food Chem. Toxicol., 46, 604-609.
[Sugahara 2007] Sugahara, K.; Yokoi, K.J.; Nakamura, Y.; Nishino, T.; Yamakawa, A.; Taketo, A.; Kodaira, K. Mutational and biochemical analyses of the endolysin Lys(gaY) encoded by the Lactobacillus gasseri JCM 1131T phage phi gaY (2007), Gene, 404, 41-52.
[Yaghoubi 2007] Yaghoubi, H.; Khajeh, K.; Hosseinkhani, S.; Ranjbar, B.; Naderi-Manesh, H. Application of zero-length cross-linking to form lysozyme, horseradish peroxidase and lysozyme-peroxidase dimers: Activity and stability (2007), Int. J. Biol. Macromol., 41, 624-630.
[Cancado 2007] Cancado, F.C.; Valerio, A.A.; Marana, S.R.; Barbosa, J.A. The crystal structure of a lysozyme c from housefly Musca domestica, the first structure of a digestive lysozyme (2007), J. Struct. Biol., 160, 83-92.
[Zhao 2007] Zhao, J.; Song, L.; Li, C.; Zou, H.; Ni, D.; Wang, W.; Xu, W. Molecular cloning of an invertebrate goose-type lysozyme gene from Chlamys farreri, and lytic activity of the recombinant protein (2007), Mol. Immunol., 44, 1198-1208.
[Tsuchiya 2007] Tsuchiya, Y.; Morioka, K.; Yoshida, K.; Shirai, J.; Kokuho, T.; Inumaru, S. Effect of N-terminal mutation of human lysozyme on enzymatic activity (2007), Nucleic Acids Symp. Ser., 51, 465-466.
[Lee 2006] Lee, C.N.; Lin, J.W.; Chow, T.Y.; Tseng, Y.H.; Weng, S.F. A novel lysozyme from Xanthomonas oryzae phage varphiXo411 active against Xanthomonas and Stenotrophomonas (2006), Protein Expr. Purif., 50, 229-237.
[Fokine 2008] Fokine, A.; Miroshnikov, K.A.; Shneider, M.M.; Mesyanzhinov, V.V.; Rossmann, M.G. Structure of the bacteriophage phi KZ lytic transglycosylase gp144 (2008), J. Biol. Chem., 283, 7242-7250.
[Zhang 2009] Zhang, Y.; Huang, J.; Zhou, B.; Zhang, C.; Liu, W.; Miao, X.; Huang, Y. Up-regulation of lysozyme gene expression during metamorphosis and immune challenge of the cotton bollworm, Helicoverpa armigera (2009), Arch. Insect Biochem. Physiol., 70, 18-29.
[Matsushita 2008] Matsushita, I.; Yanase, H. A novel thermophilic lysozyme from bacteriophage phiIN93 (2008), Biochem. Biophys. Res. Commun., 377, 89-92.
[Xiong 2008] Xiong, R.; Chen, J.; Chen, J. Secreted expression of human lysozyme in the yeast Pichia pastoris under the direction of the signal peptide from human serum albumin (2008), Biotechnol. Appl. Biochem., 51, 129-134.
[Paskewitz 2008] Paskewitz, S.M.; Li, B.; Kajla, M.K. Cloning and molecular characterization of two invertebrate-type lysozymes from Anopheles gambiae (2008), Insect Mol. Biol., 17, 217-225.
[Ren 2009] Ren, Q.; Zhao, X.; Wang, J. Molecular characterization and expression analysis of a chicken-type lysozyme gene from housefly (Musca domestica) (2009), J. Genet. Genomics, 36, 7-16.
[Ursic-Bedoya 2008] Ursic-Bedoya, R.J.; Nazzari, H.; Cooper, D.; Triana, O.; Wolff, M.; Lowenberger, C. Identification and characterization of two novel lysozymes from Rhodnius prolixus, a vector of Chagas disease (2008), J. Insect Physiol., 54, 593-603.
[Xing 2008] Xing, Y.; Feng-Ying, G.; Qing-Mei, Z.; Jun-Jie, B.; Huan, W.; Hai-Hua, L.; Qing, J. Cloning and characterization of the tiger shrimp lysozyme (2008), Mol. Biol. Rep., 36, 1239-1246.
[Niu 2010] Niu, S.; Luo, M.; Huang, A.; Yin, Y.; Wang, D. Purification, crystallization and preliminary X-ray studies of the putative lysozyme SP0987 from Streptococcus pneumoniae (2010), Acta Crystallogr. Sect. F, 66, 286-288.
[Zhao 2010] Zhao, J.; Qiu, L.; Ning, X.; Chen, A.; Wu, H.; Li, C. Cloning and characterization of an invertebrate type lysozyme from Venerupis philippinarum (2010), Comp. Biochem. Physiol. B, 156, 56-60.
[da Silva Freitas 2010] da Silva Freitas, D.; Abrahao-Neto, J. Biochemical and biophysical characterization of lysozyme modified by PEGylation (2010), Int. J. Pharm., 392, 111-117.
[Subbaraman 2010] Subbaraman, L.N.; Jones, L. Kinetics of lysozyme activity recovered from conventional and silicone hydrogel contact lens materials (2010), J. Biomat. Sci. Polym. Ed., 21, 343-358.
[Chakraborti 2010] Chakraborti, S.; Chatterjee, T.; Joshi, P.; Poddar, A.; Bhattacharyya, B.; Singh, S.P.; Gupta, V.; Chakrabarti, P. Structure and activity of lysozyme on binding to ZnO nanoparticles (2010), Langmuir, 26, 3506-3513.
[Mai 2009] Mai, W.; Hu, C. Molecular cloning, characterization, expression and antibacterial analysis of a lysozyme homologue from Fenneropenaeus merguiensis (2009), Mol. Biol. Rep., 36, 1587-1595.
[Krupyanskii 2011] Krupyanskii, Y.; Knox, P.; Loiko, N.; Abdulnasirov, E.; Korotina, O.; Stepanov, S.; Zakharova, N.; Nikolaev, Y.; El-Registan, G.; Rubin, A. Influence of chemical chaperones on the properties of lysozyme and the reaction center protein from Rhodobacter sphaeroides (2011), Biofizika, 56, 8-23.
[Cancado 2010] Cancado, F.C.; Barbosa, J.A.; Marana, S.R. Role of the triad N46, S106 and T107 and the surface charges in the determination of the acidic pH optimum of digestive lysozymes from Musca domestica (2010), Comp. Biochem. Physiol. B, 155, 387-395.
[Moghadam 2011] Moghadam, T.T.; Ranjbar, B.; Khajeh, K.; Etezad, S.M.; Khalifeh, K.; Ganjalikhany, M.R. Interaction of lysozyme with gold nanorods: conformation and activity investigations (2011), Int. J. Biol. Macromol., 49, 629-636.
[Huang 2011] Huang, P.; Li, W.S.; Xie, J.; Yang, X.M.; Jiang, D.K.; Jiang, S.; Yu, L. Characterization and expression of HLysG2, a basic goose-type lysozyme from the human eye and testis (2011), Mol. Immunol., 48, 524-531.
[Gill 2011] Gill, A.; Scanlon, T.C.; Osipovitch, D.C.; Madden, D.R.; Griswold, K.E. Crystal structure of a charge engineered human lysozyme having enhanced bactericidal activity (2011), PLoS ONE, 6, e16788.
[Yang 2011] Yang, B.; Wang, J.; Tang, B.; Liu, Y.; Guo, C.; Yang, P.; Yu, T.; Li, R.; Zhao, J.; Zhang, L.; Dai, Y.; Li, N. Characterization of bioactive recombinant human lysozyme expressed in milk of cloned transgenic cattle (2011), PLoS ONE, 6, e17593.
[Evran 2010] Evran, S.; Yasa, I.; Telefoncu, A. Modification of lysozyme with oleoyl chloride for broadening the antimicrobial specificity (2010), Prep. Biochem. Biotechnol., 40, 316-325.
[Calderon 2011] Calderon, C.; Abuin, E.; Lissi, E.; Montecinos, R. Effect of human serum albumin on the kinetics of 4-methylumbelliferyl-beta-D-N-N'-N'' triacetylchitotrioside hydrolysis catalyzed by hen egg white lysozyme (2011), Protein J., 30, 367-373.
[Wang 2011] Wang, N.; Wang, Y.; Li, G.; Sun, N.; Liu, D. Expression, characterization, and antimicrobial ability of T4 lysozyme from methylotrophic yeast Hansenula polymorpha A16 (2011), Sci. China Life Sci., 54, 520-526.
[Liburdi 2012] Liburdi, K.; Straniero, R.; Benucci, I.; Vittoria Garzillo, A.M.; Esti, M. Lysozyme immobilized on micro-sized magnetic particles: kinetic parameters at wine pH (2012), Appl. Biochem. Biotechnol., 166, 1736-1746.
[Dang 2013] Dang, L.P.; Fang, W.Z.; Li, Y.; Wang, Q.; Xiao, H.Z.; Wang, Z.Z. Ionic liquid-induced structural and activity changes in hen egg white lysozyme (2013), Appl. Biochem. Biotechnol., 169, 290-300.
[Baskova 2012] Baskova, I.; Kharitonova, O.; Zavalova, L. Lysozyme activity of the salivary gland secretion of the medicinal leeches H. verbana, H. medicinalis, and H. orientalis (2012), Biochemistry (Moscow), 6, 138-143.
[Barros 2013] Barros, G.O.; Ballen, M.A.; Woodard, S.L.; Wilken, L.R.; White, S.G.; Damaj, M.B.; Mirkov, T.E.; Nikolov, Z.L. Recovery of bovine lysozyme from transgenic sugarcane stalks: extraction, membrane filtration, and purification (2013), Bioprocess Biosyst. Eng., 36, 1407-1416.
[Kawamura 2012] Kawamura, S.; Toshima, G.; Chijiiwa, Y.; Torikata, T.; Araki, T. Amino acid sequence of Egyptian goose egg-white lysozyme and effects of amino acid substitution on the enzymatic activity (2012), Biosci. Biotechnol. Biochem., 76, 691-698.
[Kuwano 2013] Kuwano, Y.; Yoneda, K.; Kawaguchi, Y.; Araki, N.; Araki, T. The complete amino acid sequence and enzymatic properties of an i-type lysozyme isolated from the common orient clam (Meretrix lusoria) (2013), Biosci. Biotechnol. Biochem., 77, 2269-2277.
[Myrnes 2013] Myrnes, B.; Seppola, M.; Johansen, A.; Overb?, K.; Callewaert, L.; Vanderkelen, L.; Michiels, C.W.; Nilsen, I.W. Enzyme characterisation and gene expression profiling of Atlantic salmon chicken- and goose-type lysozymes (2013), Dev. Comp. Immunol., 40, 11-19.
[Bathige 2013] Bathige, S.D.; Umasuthan, N.; Kasthuri, S.R.; Whang, I.; Lim, B.S.; Nam, B.H.; Lee, J. A bifunctional invertebrate-type lysozyme from the disk abalone, Haliotis discus discus: genome organization, transcriptional profiling and biological activities of recombinant protein (2013), Dev. Comp. Immunol., 41, 282-294.
[Ding 2014] Ding, J.; Wang, R.; Yang, F.; Zhao, L.; Qin, Y.; Zhang, G.; Yan, X. Identification and characterization of a novel phage-type like lysozyme from Manila clam, Ruditapes philippinarum (2014), Dev. Comp. Immunol., 47, 81-89.
[Yu 2013] Yu, L.P.; Sun, B.G.; Li, J.; Sun, L. Characterization of a c-type lysozyme of Scophthalmus maximus: expression, activity, and antibacterial effect (2013), Fish Shellfish Immunol., 34, 46-54.
[Pridgeon 2013] Pridgeon, J.W.; Klesius, P.H.; Dominowski, P.J.; Yancey, R.J.; Kievit, M.S. Recombinant goose-type lysozyme in channel catfish: lysozyme activity and efficacy as plasmid DNA immunostimulant against Aeromonas hydrophila infection (2013), Fish Shellfish Immunol., 35, 1309-1319.
[Hinds Vaughan 2013] Hinds Vaughan, N.; Smith, S.L. Isolation and characterization of a c-type lysozyme from the nurse shark (2013), Fish Shellfish Immunol., 35, 1824-1828.
[Guo 2014] Guo, Y.; He, H. Identification and characterization of a goose-type lysozyme from sewage snail Physa acuta (2014), Fish Shellfish Immunol., 39, 321-325.
[Kim 2012] Kim, M.; Park, M.; Jeong, Y. Purification and characterization of lysozyme from filipino venus, Ruditapes philippinarum (2012), Food Sci. Biotechnol., 21, 1463-1468.
[Moghadam 2012] Moghadam, T.T.; Ranjbar, B.; Khajeh, K. Conformation and activity of lysozyme on binding to two types of gold nanorods: a comparative study (2012), Int. J. Biol. Macromol., 51, 91-96.
[Derde 2014] Derde, M.; Guerin-Dubiard, C.; Lechevalier, V.; Cochet, M.F.; Jan, S.; Baron, F.; Gautier, M.; Vie, V.; Nau, F. Dry-heating of lysozyme increases its activity against Escherichia coli membranes (2014), J. Agric. Food Chem., 62, 1692-1700.
[Lamppa 2013] Lamppa, J.W.; Tanyos, S.A.; Griswold, K.E. Engineering Escherichia coli for soluble expression and single step purification of active human lysozyme (2013), J. Biotechnol., 164, 1-8.
[Zhang 2014] Zhang, H.; Fu, G.; Zhang, D. Cloning, characterization, and production of a novel lysozyme by different expression hosts (2014), J. Microbiol. Biotechnol., 24, 1405-1412.
[Lian 2012] Lian, Z.; Ma, Z.; Wei, J.; Liu, H. Preparation and characterization of immobilized lysozyme and evaluation of its application in edible coatings (2012), Process Biochem., 47, 201-208.
[Manikandan 2015] Manikandan, M.; Balasubramaniam, R.; Chun, S.C. A single-step purification of cauliflower lysozyme and its dual role against bacterial and fungal plant pathogens (2015), Appl. Biochem. Biotechnol., 177, 556-566 .
[Kurdyumov 2015] Kurdyumov, A.S.; Manuvera, V.A.; Baskova, I.P.; Lazarev, V.N. A comparison of the enzymatic properties of three recombinant isoforms of thrombolytic and antibacterial protein - Destabilase-Lysozyme from medicinal leech (2015), BMC Biochem., 16, 27 .
[Li 2018] Li, C.; Zhao, Y.; Liu, T.; Huang, J.; Zhang, Q.; Liu, B.; Xiao, S.; Wang, H.; Liu, B.; Wang, J.; Cong, L. The distribution and function characterization of the i type lysozyme from Apostichopus japonicus (2018), Fish Shellfish Immunol., 74, 419-425 .
[Elmogy 2015] Elmogy, M.; Bassal, T.T.; Yousef, H.A.; Dorrah, M.A.; Mohamed, A.A.; Duvic, B. Isolation, characterization, kinetics, and enzymatic and nonenzymatic microbicidal activities of a novel c-type lysozyme from plasma of Schistocerca gregaria (Orthoptera Acrididae) (2015), J. Insect Sci., 15, 57 .
[Dai 2015] Dai, W.; Wu, D.; Zhang, M.; Wen, C.; Xie, Y.; Hu, B.; Jian, S.; Zeng, M.; Tao, Z. Molecular cloning and functional characterization of a novel i-type lysozyme in the freshwater mussel Cristaria plicata (2015), Microbiol. Immunol., 59, 744-755 .
[Wu 2015] Wu, H.; Cao, D.; Liu, T.; Zhao, J.; Hu, X.; Li, N. Purification and characterization of recombinant human lysozyme from eggs of transgenic chickens (2015), PLoS ONE, 10, e0146032 .
[Tegl 2016] Tegl, G.; Oehlknecht, C.; Vielnascher, R.; Rollett, A.; Hofinger-Horvath, A.; Kosma, P.; Guebitz, G. Cellobiohydrolases produce different oligosaccharides from chitosan (2016), Biomacromolecules, 17, 2284-2292 .